# Homoserine kinase (THR1, YHR025W, UniProt P17423); also called HK, HSK

Organism: Saccharomyces cerevisiae S288C
EC: 2.7.1.39
General function: Involved in ATP binding
Specific function: Catalyzes the ATP-dependent phosphorylation of L- homoserine to L-homoserine phosphate

## Reactions
Adenosine triphosphate + L-Homoserine => hydron + O-Phosphohomoserine + ADP

## Pathways
Glycine, serine and threonine metabolism (ec00260)

## Metabolites
L-Homoserine; Adenosine triphosphate; O-Phosphohomoserine; hydron; ADP

## Gene Ontology
Function: purine nucleoside binding; adenyl nucleotide binding; adenyl ribonucleotide binding; ATP binding; kinase activity; phosphotransferase activity, alcohol group as acceptor; catalytic activity; transferase activity; transferase activity, transferring phosphorus-containing groups; homoserine kinase activity; binding; nucleoside binding
Process: phosphorus metabolic process; phosphate metabolic process; metabolic process; phosphorylation; aspartate family amino acid metabolic process; threonine metabolic process; cellular metabolic process; cellular amino acid and derivative metabolic process; cellular amino acid metabolic process

## References
PMID 2165904, PMID 2176637, PMID 8091229, PMID 14562106, PMID 18407956